Caption: ATP-producing metabolic pathways in distinct immune cell subsets. Glucose oxidation to pyruvate via glycolysis is a fast reaction generating 2 mol of ATP per mol glucose. This aerobic glycolysis is complemented by the PPP that can produce further metabolic precursor molecules and is involved in ROS production. Pyruvate can be converted to lactate or further oxidized to acetyl-CoA entering the mitochondrial TCA cycle (yellow box). The TCA cycle (red box) generates reducing equivalents NADH and FADH2 which are utilized in the mitochondrial respiratory chain to build up the proton gradient across the mitochondrial inner membrane by complexes I–IV of the respiratory chain. As a by-product, ROS and RNS are produced. OXPHOS produces larger amounts of ATP (~ 30 mol/mol glucose) by complex V. Immune cells are also able to utilize substrates such as glutamine, which enters these pathways via the TCA metabolite α-ketoglutarate and FA, which are oxidized to acetyl-CoA via β-oxidation. Granulocytes and M1 macrophages (yellow box) have a highly glycolytic metabolism even when O2 is available. Their TCA cycle and respiratory chain activity are maintained at a low level. Tn, Tm, and Treg cells, as well as monocytes and M2 macrophages, primarily perform OXPHOS and are also able to metabolize FA and glutamine in order to fuel the TCA cycle (red box). Teff cells (green box) have a highly active metabolism including all of the pathways described. ADP adenosine diphosphate, ATP adenosine triphosphate, CoA coenzyme A, FADH2/FAD flavin adenine dinucleotide in its reduced/oxidized form, H2O water, IMS intermembrane space, MM mitochondrial membrane, NADH/NAD+ nicotinamide adenine dinucleotide in its reduced/oxidized form, O2 oxygen, OXPHOS oxidative phosphorylation, PPP pentose phosphate pathway, ROS reactive O2 species, RNS reactive nitrogen species, TCA tricarboxylic acid cycle, Teff effector T cell, Tn naïve T cell, Tm memory T cell, Tregregulatory T cell. Reprinted with permission from Zhang et al. 2020 []
Paper: Energetic dysfunction in sepsis: a narrative review. Sebastien Preau, et al. Ann Intensive Care. 2021;11:104. PMC8254847, F5
Pathway figure: Energetic dysfunction in sepsis: a narrative review
